Triglucosyl-1,2 diisotetradecanoylglycerol (cpd15712) in ModelSEED biochemistry

formula C49H90O20, charge 0, mass 998.0

Formed in:
- UDP-glucose + Diglucosyl-1,2 diisotetradecanoylglycerol <=> UDP + H+ + Triglucosyl-1,2 diisotetradecanoylglycerol (rxn10249)
Consumed in:
- 0.01816 phosphatidylethanolamine ditetradecanoyl + 0.07327 phosphatidylethanolamine dihexadecanoyl + 0.02483 phosphatidylethanolamine dioctadecanoyl + 0.005699 Phosphatidylglycerol ditetradecanoyl + 0.02308 Phosphatidylglycerol dihexadecanoyl + 0.007846 Phosphatidylglycerol dioctadecanoyl + 0.05369 Diisoheptadecanoylphosphatidylethanolamine + 0.1262 Dianteisoheptadecanoylphosphatidylethanolamine + 0.008684 Diisotetradecanoylphosphatidylethanolamine + 0.1459 Diisopentadecanoylphosphatidylethanolamine + 0.2473 Dianteisopentadecanoylphosphatidylethanolamine + 0.0341 Diisohexadecanoylphosphatidylethanolamine + 0.008709 Triglucosyl-1,2 dipalmitoylglycerol + 0.002095 Triglucosyl-1,2 dimyristoylglycerol + 0.003029 Triglucosyl-1,2 distearoylglycerol + 0.006468 Triglucosyl-1,2 diisoheptadecanoylglycerol + 0.0152 Triglucosyl-1,2 dianteisoheptadecanoylglycerol + 0.001002 Triglucosyl-1,2 diisotetradecanoylglycerol + 0.0171 Triglucosyl-1,2 diisopentadecanoylglycerol + 0.02897 Triglucosyl-1,2 dianteisopentadecanoylglycerol + 0.004053 Triglucosyl-1,2 diisohexadecanoylglycerol + 0.01694 Diisoheptadecanoylphosphatidylglycerol + 0.03982 Dianteisoheptadecanoylphosphatidylglycerol + 0.002726 Diisotetradecanoylphosphatidylglycerol + 0.04589 Diisopentadecanoylphosphatidylglycerol + 0.07776 Dianteisopentadecanoylphosphatidylglycerol + 0.01074 Diisohexadecanoylphosphatidylglycerol + 0.01447 Diglucosyl-1,2 dipalmitoylglycerol + 0.003517 Diglucosyl-1,2 dimyristoylglycerol + 0.004989 Diglucosyl-1,2 distearoylglycerol + 0.0107 Diglucosyl-1,2 diisoheptadecanoylglycerol + 0.02515 Diglucosyl-1,2 dianteisoheptadecanoylglycerol + 0.001682 Diglucosyl-1,2 diisotetradecanoylglycerol + 0.02855 Diglucosyl-1,2 diisopentadecanoylglycerol + 0.04838 Diglucosyl-1,2 dianteisopentadecanoylglycerol + 0.006735 Diglucosyl-1,2 diisohexadecanoylglycerol + 0.01119 Monoglucosyl-1,2 dipalmitoylglycerol + 0.00276 Monoglucosyl-1,2 dimyristoylglycerol + 0.003807 Monoglucosyl-1,2 distearoylglycerol + 0.008216 Monoglucosyl-1,2 diisoheptadecanoylglycerol + 0.01931 Monoglucosyl-1,2 dianteisoheptadecanoylglycerol + 0.00132 Monoglucosyl-1,2 diisotetradecanoylglycerol + 0.02224 Monoglucosyl-1,2 diisopentadecanoylglycerol + 0.03768 Monoglucosyl-1,2 dianteisopentadecanoylglycerol + 0.005208 Monoglucosyl-1,2 diisohexadecanoylglycerol + 0.002845 Palmitoyllysylphophatidylglycerol + 0.0006934 Myristoyllysylphophatidylglycerol + 0.0009777 Stearoyllysylphophatidylglycerol + 0.0021 Isoheptadecanoyllysylphophatidylglycerol + 0.004935 Anteisoheptadecanoyllysylphophatidylglycerol + 0.0003316 Isotetradecanoyllysylphophatidylglycerol + 0.005621 Isopentadecanoyllysylphophatidylglycerol + 0.009523 Anteisopentadecanoyllysylphophatidylglycerol + 0.001324 Isohexadecanoyllysylphophatidylglycerol + 0.0005977 Palmitoylcardiolipin (B. subtilis) + 0.0001484 Myristoylcardiolipin (B. subtilis) + 0.0002022 Stearoylcardiolipin (B. subtilis) + 0.0004375 Isoheptadecanoylcardiolipin (B. subtilis) + 0.001028 Anteisoheptadecanoylcardiolipin (B. subtilis) + 0.001192 Isopentadecanoylcardiolipin (B. subtilis) + 0.002019 Anteisopentadecanoylcardiolipin (B. subtilis) + 0.0002781 Isohexadecanoylcardiolipin (B. subtilis) <=> Lipid composition of B. subtilis (rxn10201)
- 0.0115188 Phosphatidylglycerol ditetradecanoyl + 0.0466491 Phosphatidylglycerol dihexadecanoyl + 0.0158583 Phosphatidylglycerol dioctadecanoyl + 0.0176025 Triglucosyl-1,2 dipalmitoylglycerol + 0.00423439 Triglucosyl-1,2 dimyristoylglycerol + 0.00612218 Triglucosyl-1,2 distearoylglycerol + 0.0130731 Triglucosyl-1,2 diisoheptadecanoylglycerol + 0.0307221 Triglucosyl-1,2 dianteisoheptadecanoylglycerol + 0.00202523 Triglucosyl-1,2 diisotetradecanoylglycerol + 0.0345623 Triglucosyl-1,2 diisopentadecanoylglycerol + 0.0585539 Triglucosyl-1,2 dianteisopentadecanoylglycerol + 0.00819188 Triglucosyl-1,2 diisohexadecanoylglycerol + 0.0342389 Diisoheptadecanoylphosphatidylglycerol + 0.0804838 Dianteisoheptadecanoylphosphatidylglycerol + 0.00550976 Diisotetradecanoylphosphatidylglycerol + 0.0927524 Diisopentadecanoylphosphatidylglycerol + 0.157168 Dianteisopentadecanoylphosphatidylglycerol + 0.0217076 Diisohexadecanoylphosphatidylglycerol + 0.0292466 Diglucosyl-1,2 dipalmitoylglycerol + 0.00710852 Diglucosyl-1,2 dimyristoylglycerol + 0.0100837 Diglucosyl-1,2 distearoylglycerol + 0.0216267 Diglucosyl-1,2 diisoheptadecanoylglycerol + 0.0508329 Diglucosyl-1,2 dianteisoheptadecanoylglycerol + 0.00339964 Diglucosyl-1,2 diisotetradecanoylglycerol + 0.057705 Diglucosyl-1,2 diisopentadecanoylglycerol + 0.0977851 Diglucosyl-1,2 dianteisopentadecanoylglycerol + 0.0136127 Diglucosyl-1,2 diisohexadecanoylglycerol + 0.0226171 Monoglucosyl-1,2 dipalmitoylglycerol + 0.00557848 Monoglucosyl-1,2 dimyristoylglycerol + 0.00769467 Monoglucosyl-1,2 distearoylglycerol + 0.0166061 Monoglucosyl-1,2 diisoheptadecanoylglycerol + 0.0390292 Monoglucosyl-1,2 dianteisoheptadecanoylglycerol + 0.00266797 Monoglucosyl-1,2 diisotetradecanoylglycerol + 0.0449513 Monoglucosyl-1,2 diisopentadecanoylglycerol + 0.0761584 Monoglucosyl-1,2 dianteisopentadecanoylglycerol + 0.0105264 Monoglucosyl-1,2 diisohexadecanoylglycerol + 0.00575028 Palmitoyllysylphophatidylglycerol + 0.00140149 Myristoyllysylphophatidylglycerol + 0.00197612 Stearoyllysylphophatidylglycerol + 0.0042445 Isoheptadecanoyllysylphophatidylglycerol + 0.00997457 Anteisoheptadecanoyllysylphophatidylglycerol + 0.000670226 Isotetradecanoyllysylphophatidylglycerol + 0.0113611 Isopentadecanoyllysylphophatidylglycerol + 0.0192478 Anteisopentadecanoyllysylphophatidylglycerol + 0.00267606 Isohexadecanoyllysylphophatidylglycerol + 0.00120806 Palmitoylcardiolipin (B. subtilis) + 0.000299945 Myristoylcardiolipin (B. subtilis) + 0.000408685 Stearoylcardiolipin (B. subtilis) + 0.00088427 Isoheptadecanoylcardiolipin (B. subtilis) + 0.00207778 Anteisoheptadecanoylcardiolipin (B. subtilis) + 0.00240926 Isopentadecanoylcardiolipin (B. subtilis) + 0.00408078 Anteisopentadecanoylcardiolipin (B. subtilis) + 0.000562093 Isohexadecanoylcardiolipin (B. subtilis) <=> Lipid composition of B. subtilis (rxn13568)